Drug group: Dextropropoxyphene
KEGG drug group DG00818
Also called: Propoxyphene

Class:
* Neuropsychiatric agent
* DG01564  Opioid receptor agonist
* DG01563  mu-Opioid receptor agonist
* Analgesic
* DG01984  Opioid analgesics

Members:
* D07809  Dextropropoxyphene (INN)
* D00482  Propoxyphene hydrochloride (USAN)  <US>
* D05632  Propoxyphene napsylate (USAN)

Comment:
* ATC code: N02AC04
